MNXR206439: reaction in the MetaNetX namespace

Reaction: 15-oxoprostaglandin F2alpha (MNXM1104949) = prostaglandin I2(1-) (MNXM1560735)
Mass and charge balanced.

The same reaction in each source database:
- VMH PROSTGI2c: prostaglandin I2(1-) => 15-Keto-Prostaglandin F2A
